Enzyme: homoserine O-acetyltransferase
EC 2.3.1.31
Class: Transferases > Acyltransferases > Transferring groups other than aminoacyl groups
Systematic name: acetyl-CoA:L-homoserine O-acetyltransferase
Also called: homoserine acetyltransferase; homoserine transacetylase; homoserine-O-transacetylase; L-homoserine O-acetyltransferase

Reaction
acetyl-CoA + L-homoserine = CoA + O-acetyl-L-homoserine

Reactions in KEGG
Acetyl-CoA + L-Homoserine <=> CoA + O-Acetyl-L-homoserine (R01776)

Substrates
acetyl-CoA; L-homoserine

Products
CoA; O-acetyl-L-homoserine

Pathways
Cysteine and methionine metabolism (map00270)
Metabolic pathways (map01100)

Orthologs
homoserine O-succinyltransferase/O-acetyltransferase (metA, K00651): E. coli metA
homoserine O-acetyltransferase/O-succinyltransferase (metX, K00641): budding yeast MET2
serine/homoserine O-acetyltransferase (dcsE, K19726)

History
EC 2.3.1.31 created 1972

References
Nagai S and Flavin M. Acetylhomoserine. An intermediate in the fungal biosynthesis of methionine. J Biol Chem 242:3884-95 (1967) PMID:6037552
